Methadone
Homo sapiens, Comparative Toxicogenomics Database, MeSH D008691

Methadone results in increased expression of protein:
- ABCB1 (PMID 19840843)
- IL4 (PMID 23965172)
- LEP (PMID 15717844)
- NFKBIA (PMID 22258905)
- PRL (PMID 16675813)

Methadone affects the localization of protein:
- BAX, CYCS (PMID 20691259)

Methadone results in decreased activity of protein:
- CYP2D6 (PMID 16595712)
- KCNH2 (PMID 14527710)

Methadone results in increased phosphorylation of protein:
- MAPK1, MAPK3 (PMID 23965172)

Methadone affects the activity of protein:
- ABCB1 (PMID 19840843)

Methadone results in decreased expression of mRNA:
- IL2 (PMID 23965172)

Methadone results in increased expression of mRNA:
- IL4 (PMID 23965172)

Methadone results in decreased susceptibility to protein:
- INS (PMID 2554359)

Methadone binds to protein alternative form:
- ORM2 (PMID 8946472)

Methadone results in increased activity of protein:
- PLD2 (PMID 23965172)

Methadone affects the secretion of protein:
- PRL (PMID 2554359)

Methadone results in increased secretion of protein:
- PRL (PMID 21094671)

Methadone binds to protein:
- TLR4 (PMID 20178837)

Interactions in context:
- Aminoglutethimide inhibits the reaction [CYP19A1 protein affects the metabolism of Methadone] (PMID 15242824)
- CYP19A1 protein affects the metabolism of Methadone (PMID 15242824)
- formestane inhibits the reaction [CYP19A1 protein affects the metabolism of Methadone] (PMID 15242824)
- CYP3A4 protein affects the metabolism of Methadone (PMID 15986265)
- CYP3A4 protein results in increased metabolism of Methadone (PMID 16595712)
- CTAP octapeptide inhibits the reaction [Methadone results in increased expression of IL4 mRNA] (PMID 23965172)
- SB 203580 inhibits the reaction [Methadone results in increased expression of IL4 mRNA] (PMID 23965172)
- Chlorobutanol promotes the reaction [Methadone results in decreased activity of KCNH2 protein] (PMID 14527710)
- Methadone inhibits the reaction [Imipramine binds to ORM2 protein alternative form] (PMID 8946472)
- Naloxone affects the reaction [Methadone binds to TLR4 protein] (PMID 20178837)

Effects on cell and tissue processes:
- Methadone results in increased apoptotic DNA fragmentation, in Lung, Tumor Cells, Cultured (PMID 7848904)
- Naloxone inhibits the reaction [Methadone results in increased apoptotic DNA fragmentation], in Lung, Tumor Cells, Cultured (PMID 7848904)
- Nicotine inhibits the reaction [Methadone results in increased apoptotic DNA fragmentation], in Lung, Tumor Cells, Cultured (PMID 7848904)
- decamethonium inhibits the reaction [Nicotine inhibits the reaction [Methadone results in increased apoptotic process]], in Lung, Tumor Cells, Cultured (PMID 7848904)
- [Hexamethonium co-treated with Methadone] results in increased apoptotic process, in Lung, Tumor Cells, Cultured (PMID 7848904)
- Hexamethonium inhibits the reaction [Nicotine inhibits the reaction [Methadone results in increased apoptotic process]], in Lung, Tumor Cells, Cultured (PMID 7848904)
- Methadone results in increased apoptotic process, in Lung, Tumor Cells, Cultured (PMID 7848904)
- Naloxone inhibits the reaction [Methadone results in increased apoptotic process], in Lung, Tumor Cells, Cultured (PMID 7848904)
- Nicotine inhibits the reaction [Methadone results in increased apoptotic process], in Lung, Tumor Cells, Cultured (PMID 7848904)
- [Methadone co-treated with Morphine] affects the reaction [Colforsin results in increased cAMP biosynthetic process], in Cell Line, Tumor (PMID 23608241)
- Methadone results in increased cell death, in Cell Line, Tumor (PMID 20691259)
- [CYP3A4 protein results in increased oxidative demethylation] which results in decreased methylation of Methadone (PMID 16595712)
- Methadone results in decreased regulation of blood pressure, in Blood Vessels (PMID 17852162)
